TTC19
Type: protein
Organism: Homo sapiens
Identifier: Q6DKK2
Protein name: Tetratricopeptide repeat protein 19, mitochondrial

Curated causal relations that act on it:
- KIF13A (Kinesin-like protein KIF13A) up-regulates the activity of TTC19 by binding.
  Evidence (PMID 20208530; Homo sapiens): We show that PtdIns(3)P localizes to the midbody during cytokinesis and recruits a centrosomal protein, FYVE-CENT (ZFYVE26), and its binding partner TTC19, which in turn interacts with CHMP4B, an endosomal sorting complex required for transport (ESCRT)-III subunit implicated in the abscission step of cytokinesis. On the basis of these data and the high-content microscopy described above, we propose that PtdIns(3)P controls the KIF13A-dependent recruitment of FYVE-CENT and TTC19 to the midbody, and that TTC19 is the most downstream effector of the three, possibly controlling the function of CHMP4B.
- ZFYVE26 (Zinc finger FYVE domain-containing protein 26) up-regulates the activity of TTC19 by binding.
  Evidence (PMID 20208530; Homo sapiens, HeLa cell): We show that PtdIns(3)P localizes to the midbody during cytokinesis and recruits a centrosomal protein, FYVE-CENT (ZFYVE26), and its binding partner TTC19, which in turn interacts with CHMP4B, an endosomal sorting complex required for transport (ESCRT)-III subunit implicated in the abscission step of cytokinesis. FYVE-CENT interacts with KIF13A and TTC19
  Evidence (PMID 20208530; Homo sapiens, HeLa cell): We show that PtdIns(3)P localizes to the midbody during cytokinesis and recruits a centrosomal protein, FYVE-CENT (ZFYVE26), and its binding partner TTC19, which in turn interacts with CHMP4B, an endosomal sorting complex required for transport (ESCRT)-III subunit implicated in the abscission step of cytokinesis. On the basis of these data and the high-content microscopy described above, we propose that PtdIns(3)P controls the KIF13A-dependent recruitment of FYVE-CENT and TTC19 to the midbody, and that TTC19 is the most downstream effector of the three, possibly controlling the function of CHMP4B. FYVE-CENT binds directly to TTC19 and KIF13A.